A KEGG ortholog group

Pathways:
MAPK signaling pathway - yeast (map04011)

This ortholog is tyrosine-protein phosphatase 2/3.
KEGG ortholog K19806
Symbol: PTP2_3
EC: 3.1.3.48

Genes in model organisms:
Saccharomyces cerevisiae (budding yeast): PTP3, PTP2
